Organisms with evidence: Amanita muscaria, Beta vulgaris, Portulaca grandiflora
Source: MetaCyc

Reactions in order:
1. L-tyrosine + a 5,6,7,8-tetrahydropteridine + oxygen => L-dopa + a 4a-hydroxytetrahydropteridine (EC 1.14.16.2)
   enzyme: tyrosine 3-monooxygenase, gene not recorded (protein tyrosine hydroxylase subunit); cofactors: Fe2+; activated by Fe2+, a tetrahydrobiopterin (allosteric); inhibited by Co2+ (competitive), α-methyl-tyrosine (competitive), a catecholamine (competitive), Ni2+ (competitive), Zn2+ (competitive)
   enzyme: tyrosine 3-monooxygenase, gene not recorded; activated by Fe2+, Mn2+; inhibited by tropolone, Cu2+, Zn2+
   enzyme: tyrosine 3-monooxygenase [Homo sapiens], encoded by TH
2. L-dopa + oxygen => H+ + 4,5-seco-dopa (EC 1.13.11.29)
   enzyme: 4,5-DOPA dioxygenase extradiol [Escherichia coli], encoded by ygiD (b3039); located in cytosol
   enzyme: 4,5-DOPA dioxygenase extradiol [Beta vulgaris], encoded by DODA (Q70FG7)
   enzyme: 4,5-DOPA-dioxygenase [Portulaca grandiflora], encoded by DODA (Q7XA48)
3. 4,5-seco-dopa => H+ + betalamate + H2O (spontaneous)

Genes (3): TH, ygiD, DODA

The pathway described above is: betalamic acid biosynthesis

Identifier: PWY-5394
Pathway class: Betalaine Alkaloid Biosynthesis
Part of: superpathway of betalain biosynthesis
Linked pathways: L-dopa -> betaxanthin biosynthesis -> betaxanthin biosynthesis (via dopaxanthin) -> betaxanthin biosynthesis (via dopamine); L-tyrosine -> betaxanthin biosynthesis (via dopaxanthin) -> betacyanin biosynthesis -> L-tyrosine biosynthesis II
Expected taxonomic range: Fungi; Caryophyllales
Expected taxonomic range: Fungi; Caryophyllales
Key reactions: 4,5-DOPA-dioxygenase
References: PMID 12405794, 16212790, 14730069, 25547597, 16163341, 20467875, 22270561, 16669781, 25436858, 11714300, 11087483, 12620337, 12868496, 16656788, 13831375

Summary:
General Background

Betalains are water-soluble, chromo-alkaloid pigments that replace the anthocyanins in most families of the Caryophyllales order [PMID 16212790]. Except for the families Caryophyllaceae and Molluginacea the two subclasses of betalains, i.e. betacyanins and betaxanthins dominate that order and provide violet and yellow cues to flowers, fruits and vegetative tissues, respectively [PMID 12620337] [PMID 16669781]. Betaxanthins have also been shown to emit green fluorescence which creates contrasting flower color patterns and might serve as signal or guide for pollinators [PMID 16163341]. The mutual exclusion of betalains and anthocyanins makes this compound class a useful chemotaxonomic criterion to differentiate families within the Caryophyllales order [PMID 13831375]. It appears that both pigment pathways may originate from common ancestors as an anthocyanin like regulator, i.e. MYB1 was identified in Beta vulgaris being able to up- or downregulate betalain biosynthesis [PMID 25436858]. The MYB1 in Beta vulgaris has been discussed as being acquired at the time when both pigment pathways were splitting up and is regarded an exciting example for an transcription factor being co-opted out of an existing anthocyanin pathway to regulate the very different betalain pathway instead [PMID 25547597].

Those pigments have also been identified in a restricted number of basidiomycetes such as in the genera Amanita and Hygrocybe. No betacyanin pigments have been found in those fungi but the biosynthesis of several betaxanthin compounds along with other derivatives of betalamic acid such as muscaflavin and muscapurpurin has been established [Mueller97a]. However, their physiological role in fungi remains completely unknown [PMID 12620337].

The term 'betalain' had been coined by Wohlpart and Mabry [PMID 16656788] to point out the derivation of these pigments from betalamic acid. Although similar in function to the anthocyanins, betalains are structural diverse compounds biosynthesized in a different way.

Betalains are induced after pathogenic attacks and wounding [Steddom03] and are biosynthetically influenced by light through competing pathways [Endress84]. Betalains are compounds that have found use as colorants in the food industry, the horticultural sector or the agroscience industry [PMID 11087483] [Stintzing00]. Recently, they have been considered as potential antioxidants which effectuated intensified corresponding research addressing certain oxidative stress-related disorders in humans [PMID 11714300] [PMID 12405794] [PMID 12868496].

About This Pathway

The central intermediate for both betacyanin ( betacyanin biosynthesis) and betaxanthin biosynthesis ( betaxanthin biosynthesis (via dopaxanthin), betaxanthin biosynthesis (via dopamine), betaxanthin biosynthesis) is betalamic acid which derives from 3,4-dihydroxy-L-phenylalanine (DOPA) [PMID 20467875]. The key-enzyme, i.e. the extradiol ring-opening DOPA-4,5-dioxygenase (DODA) catalyzes the formation of 4,5-seco-DOPA in plants which is, in a consecutive reaction, spontaneously converted to the chromophore betalamic acid [PMID 14730069]. The common or sugar beet Beta vulgaris is one of the oldest known and richest sources of betalain [Keller36] and was used to identify and biochemically characterize the 4,5-DOPA dioxygenase extradiol encoded by the gene DODA [PMID 22270561]. In fungi this enzyme also catalyzes the 2,3-extradiol cleavage of DOPA that produces muscaflavin, indicating a case of convergent evolution of this enzyme [Mueller97] [Mueller97a].

DOPA may be synthesized through two different pathways from L-tyrosine involving either a bifunctional tyrosinase [Steiner99] or a tyrosine hydroxylase that requires pteridin cofactors for its activity, the latter representing a new enzyme reported for this reaction [Yamamoto01].
